MNXR133790: hexokinase

Reaction: 1-deoxy-L-fructose + ATP = 1-Deoxy-D-fructose 6-phosphate + ADP
Not balanced or not checked.
Compounds:
- 1-deoxy-L-fructose (MNXM165482; chebi:194162), C6H12O5, charge 0, SMILES CC(=O)[C@@H](O)[C@H](O)[C@H](O)CO
- ATP (MNXM3; chebi:30616), C10H12N5O13P3, charge -4, SMILES NC1=NC=NC2=C1N=CN2[C@@H]1O[C@H](COP(=O)([O-])OP(=O)([O-])OP(=O)([O-])[O-])[C@@H](O)[C@H]1O
- 1-Deoxy-D-fructose 6-phosphate (MNXM165483; sabiorkM:23412)
- ADP (MNXM40333; chebi:456216), C10H12N5O10P2, charge -3, SMILES NC1=NC=NC2=C1N=CN2[C@@H]1O[C@H](COP(=O)([O-])OP(=O)([O-])[O-])[C@@H](O)[C@H]1O
EC numbers: 2.7.1.1 (hexokinase)

The same reaction in each source database:
- SABIO-RK 9549: ATP + 1-Deoxy-D-fructose = ADP + 1-Deoxy-D-fructose 6-phosphate
